Pathway figure: Lysosomal participation in cell death signaling
Paper: Regulation of apoptosis-associated lysosomal membrane permeabilization. Ann-Charlotte Johansson, et al. Apoptosis. 2010 May;15(5):527-540. PMC2850995, F2
Possible Homo sapiens genes, matched automatically to the figure's text: CASP2, CASP1, CASP14, CASP8, CASP12, CASP3, CASP10, CASP9, CASP5, CASP6, CASP7, CASP4

Caption: Lysosomal participation in cell death signaling. Lysosomal membrane permeabilization (LMP), i.e., release of cathepsins from lysosomes into the cytosol, is an important step in cell death signaling induced by a variety of stimuli, such as death receptor activation, radiation, and cytotoxic drugs. Several cytosolic cathepsin targets have been described and the signaling downstream LMP involves both caspase-dependent and -independent pathways. Engagement of the mitochondrial pathway is a common downstream event of LMP, but cathepsins may also cause cell death without involvement of mitochondria
